MNXR203769: reaction in the MetaNetX namespace

Reaction: diphosphate (MNXM11) + 4'-thymidylylkanamycin A (MNXM1412670) = dTTP (MNXM394) + kanamycin A (MNXM5195)
Mass and charge balanced.
Compounds:
- diphosphate (MNXM11; chebi:33019), HO7P2, charge -3, SMILES [H]OP(=O)([O-])OP(=O)([O-])[O-]
- 4'-thymidylylkanamycin A (MNXM1412670; chebi:233209), C28H52N6O18P, charge 3, SMILES CC1=CN([C@H]2C[C@H](O)[C@@H](COP(=O)([O-])O[C@H]3[C@H](O)[C@@H](O)[C@@H](O[C@H]4[C@H](O)[C@@H](O[C@H]5O[C@H](CO)[C@@H](O)[C@H]([NH3+])[C@H]5O)[C@H]([NH3+])C[C@@H]4[NH3+])O[C@@H]3C[NH3+])O2)C(=O)NC1=O
- dTTP (MNXM394; chebi:37568), C10H13N2O14P3, charge -4, SMILES CC1=CN([C@H]2C[C@H](O)[C@@H](COP(=O)([O-])OP(=O)([O-])OP(=O)([O-])[O-])O2)C(=O)NC1=O
- kanamycin A (MNXM5195; chebi:58214), C18H40N4O11, charge 4, SMILES [NH3+]C[C@H]1O[C@H](O[C@H]2[C@H](O)[C@@H](O[C@H]3O[C@H](CO)[C@@H](O)[C@H]([NH3+])[C@H]3O)[C@H]([NH3+])C[C@@H]2[NH3+])[C@H](O)[C@@H](O)[C@@H]1O

The same reaction in each source database:
- Rhea 83703: dTTP + kanamycin A = 4'-thymidylylkanamycin A + diphosphate
